Text mining of the figure suggests these Homo sapiens genes: ACLY, GLS, MSRA, FOXO3, EP300, ATF4, MAPK8, MIR20A, MIR106B, SLC7A5

Caption: Specific amino acids regulate autophagy by inhibiting mTORC1 and increasing LC3-II expression. (The red arrow connects the left to right side of the diagram, representing the transition from mechanism to function; plus signs are used to present that amino acids promote autophagy.) (A) Arginine deficiency has been shown to upregulate autophagy via diverse pathways. (B) Leucine deficiency fails to induce autophagy in melanoma due to an overactivated RAS-MEK pathway. Leucine deficiency and its metabolite acetyl-CoA induce autophagy through mTORC1 in other cell types such as 293T cells and MEFs. (C) Glutamine-metabolizing enzymes GLS, GDH, and GS, which are enhanced by FOXO3 in Ba/F3 cells, are involved in glutamine synthesis and glutaminolysis. Glutaminolysis produces ammonia and α-ketoglutarate, ammonia promotes mTORC1-independent autophagy, and α-ketoglutarate inhibits mTORC1-dependent autophagy. Glutamine starvation upregulates SLC7A5 expression, increases intracellular uptake of leucine, activates mTORC1, and inhibits autophagy. (D) Knocking out MsrA increased p62-positive inclusion bodies and upregulated LC3-II expression in VSMC. SAM, synthesized from methionine, methylates PP2A to dephosphorylate the substrate Npr2p, thereby releasing the inhibition of mTORC1 by Npr2p, which suppresses NNS-autophagy.
Paper: Functional Amino Acids and Autophagy: Diverse Signal Transduction and Application. Chunchen Liu, et al. Int J Mol Sci. 2021 Nov;22(21):11427. PMC8592284, F4
Pathway figure: Functional Amino Acids and Autophagy: Diverse Signal Transduction and Application
